Complement Dependent Synaptic Reorganisation During Critical Periods of Brain Development and Risk for Psychiatric Disorder
Complement Dependent Synaptic Reorganisation During Critical Periods of Brain Development and Risk for Psychiatric Disorder. Laura J. Westacott, et al. Front Neurosci. 2022;16:840266. PMC9120629, F1

Overview of the complement system. Complement system consists of three main ‘recognition systems’; the classical pathway, the alternative pathway, the lectin pathway. Each pathway is initiated by different stimuli, which can be either exogenous or endogenous danger signals or pathogen-associated molecular patterns. Activation of the classical pathway is triggered by detection of antibody-antigen complexes by the initiator molecule of the classical pathway, C1q. C1q is then able to activate C1r and C1s, which cleave C4 and C2 to form the C3 convertase, C4b2a. The lectin pathway is initiated by the recognition of carbohydrates such as mannose upon pathogen surfaces by mannan-binding lectin (MBL), a molecule homologous to C1q of the classical pathway. MBL activates two serine proteases, MASP-1 and MASP-2, which then act to cleave classical pathway components C4 and C2. Activation then proceeds in the same manner as the classical pathway, eventually leading to generation of the C4b2a convertase. Unlike the classical and lectin pathways, the alternative pathway does not require pathogen recognition to initiate activation. Rather, there exists continuous low-level activation termed C3 tickover. In this process, the internal thioester bond of circulating C3 molecules is hydrolysed due to nucleophilic attack by H2O. This process occurs at a slow yet constant rate, leading to the formation of C3(H2O). After a series of interactions with C3b and regulatory molecules (Factor B and Factor D), the alternative pathway convertase is formed, C3bBb. Convertase complexes resulting from these distinct pathways then cleave C3, generating the main effectors of the complement system; C3b and C3a. The latter molecule, which is a small peptide, binds to its canonical receptor, the GPCR C3aR. The C3a/C3aR axis is a potent mediator of inflammatory and anti-inflammatory responses as well as a chemoattractant for macrophages and phagocytic cells. This axis appears to contribute to synaptic pruning in neurodegenerative contexts. As for C3b, upon deposition on surfaces of pathogens or host cells, this molecule attracts phagocytic macrophages, a process known as opsonisation, via complement receptor 3 (CR3). In the healthy developing brain, the C3b/CR3 axis has been shown to tag weak synapses for elimination by microglia bearing CR3. Unbound C3b molecules can also associate with other complement molecules to form a C5 convertase complex. C5 is then cleaved in a similar manner to C3, thereby generating cleavage fragments C5a and C5b, the former of which is another small peptide anaphylatoxin and inflammatory mediator. The cascade of activation continues with C5b and ultimately leads to assembly of the terminal complement effector; the membrane attack complex (MAC). Aggregation of MAC molecules on a target cell or pathogen creates pores in the cell membrane, leading to death by osmotic cell lysis.

Candidate Homo sapiens genes, from OCR of the figure and alias matching: C1S, C2, C4B, CS, C7, C6, C9
